MNXR155783: Transport of 6,7-Dihydrobiopterin

Reaction: (6R)-L-erythro-6,7-dihydrobiopterin [side 1] = (6R)-L-erythro-6,7-dihydrobiopterin [side 2]
Mass and charge balanced. Transport between compartments.
Compounds:
- (6R)-L-erythro-6,7-dihydrobiopterin (MNXM730235; chebi:43120), C9H13N5O3, charge 0, SMILES C[C@H](O)[C@H](O)[C@H]1CNC2=NC(N)=NC(=O)C2=N1

The same reaction in each source database:
- BiGG DHBPTt (Transport of 6,7-Dihydrobiopterin): 6,7-Dihydrobiopterin [extracellular] = 6,7-Dihydrobiopterin [cytosol]
- BiGG EX_dhbpt_e (Exchange of 6,7-Dihydrobiopterin): 6,7-Dihydrobiopterin [model boundary] = 6,7-Dihydrobiopterin [extracellular]
- BiGG SK_dhbpt_c (Sinkdhbpt): 6,7-Dihydrobiopterin [model boundary] = 6,7-Dihydrobiopterin [cytosol]
- VMH DHBPTt: 6,7-dihydrobiopterin [cytosol] => 6,7-dihydrobiopterin [extracellular]
